Enzyme: hydroxyphenylpyruvate reductase
EC 1.1.1.237
Class: Oxidoreductases > Acting on the CH-OH group of donors > With NAD+ or NADP+ as acceptor
Systematic name: (R)-3-(4-hydroxyphenyl)lactate:NAD(P)+ oxidoreductase
Also called: HPPR

Reaction:
* (1) (R)-3-(4-hydroxyphenyl)lactate + NAD(P)+ = 3-(4-hydroxyphenyl)pyruvate + NAD(P)H + H+
* (2) (R)-3-(3,4-dihydroxyphenyl)lactate + NAD(P)+ = 3-(3,4-dihydroxyphenyl)pyruvate + NAD(P)H + H+

Reactions in KEGG:
* Phenyllactate + NAD+ <=> Phenylpyruvate + NADH + H+ (R01370)
* (R)-3-(4-Hydroxyphenyl)lactate + NAD+ <=> 3-(4-Hydroxyphenyl)pyruvate + NADH + H+ (R03337)
* Phenyllactate + NADP+ <=> Phenylpyruvate + NADPH + H+ (R01371)
* (R)-3-(4-Hydroxyphenyl)lactate + NADP+ <=> 3-(4-Hydroxyphenyl)pyruvate + NADPH + H+ (R03339)
* (R)-3-(3,4-Dihydroxyphenyl)lactate + NAD+ <=> 3-(3,4-Dihydroxyphenyl)pyruvate + NADH + H+ (R03373)
* (R)-3-(3,4-Dihydroxyphenyl)lactate + NADP+ <=> 3-(3,4-Dihydroxyphenyl)pyruvate + NADPH + H+ (R12252)

Substrates:
* (R)-3-(4-hydroxyphenyl)lactate; NAD+; NADP+; (R)-3-(3,4-dihydroxyphenyl)lactate

Products:
* 3-(4-hydroxyphenyl)pyruvate; NADH; NADPH; H+; 3-(3,4-dihydroxyphenyl)pyruvate

Pathways:
* Ubiquinone and other terpenoid-quinone biosynthesis (map00130)
* Tyrosine metabolism (map00350)
* Phenylalanine metabolism (map00360)
* Tropane, piperidine and pyridine alkaloid biosynthesis (map00960)
* Metabolic pathways (map01100)
* Biosynthesis of secondary metabolites (map01110)

Comment:
* The enzyme participates in the biosynthesis of rosmarinic acid. It belongs to the family of D-isomer-specific 2-hydroxyacid dehydrogenases, and prefers NADPH to NADH.

Orthologs:
* hydroxyphenylpyruvate reductase (HPPR, K18606)
* hydroxycarboxylate dehydrogenase B (hcxB, K13574): E. coli hcxB

History:
* EC 1.1.1.237 created 1992, modified 2018

References:
* Petersen M and Alfermann AW. Two new enzymes of rosmarinic acid biosynthesis from cell cultures of Coleus blumei: hydroxyphenylpyruvate reductase and rosmarinic acid synthase. Z Naturforsch C: Biosci 43:501-504 (1988)
* Kim KH et al. Purification, cloning and functional expression of hydroxyphenylpyruvate reductase involved in rosmarinic acid biosynthesis in cell cultures of Coleus blumei. Plant Mol Biol 54:311-23 (2004) PMID:15284489
* Kim YB et al. Molecular cloning and characterization of tyrosine aminotransferase and hydroxyphenylpyruvate reductase, and rosmarinic acid accumulation in Scutellaria  baicalensis. Nat Prod Commun 9:1311-4 (2014) PMID:25918800
* Wang GQ et al. HPPR encodes the hydroxyphenylpyruvate reductase required for the biosynthesis of hydrophilic phenolic acids in Salvia miltiorrhiza. Chin J Nat Med 15:917-927 (2017) PMID:29329649
